Regulated operon: comFABC-yvyF-flgM-yvyG-flgKL
Species: Bacillus subtilis 168
Database: DBTBS 4.1

Genes; Synonyms; Direction; Genome position; function, COG ID and conserved groups, where given
comFA; -; 3642167..3643558; COG4098L
comFB; -; 3641811..3642107
comFC; -; 3641125..3641814; COG1040R
yvyF; yviB; -; 3640632..3641051
flgM; -; 3640285..3640551; COG2747KNU
yvyG; yviC; -; 3639787..3640269
flgK; -; 3638245..3639768; COG1256N; x1601-BAC
flgL; yviD; -; 3637338..3638234; COG1344N
Operon evidence: Genome analysis
Reference: Londono-Vallejo JA & Dubnau D (1993), Soldo B, et al. (1996), Mirel DB, et al. (1994), Liu J & Zuber P (1998), Serizawa M, et al. (2004)
Comments: Insertion mutations and RT-PCR by Liu & Zuber showed the presence of a comF-flgM transcript, suggesting that the stem-loop downstream of comFC functions as a readthrough terminator. Soldo et al. suggest that the stem-loop structure downstream of flgL may be an mRNA stabilizer rather than a terminator. In that case, the operon would also contain the genes yviE, yviF, and csrA. Serizawa et al. show that yviE-yviF, like the operon containing yvyF, are SigD-dependent.
Binding factor
Regulation; Location; Absolute position; Binding seq.(cis-element); Experimental evidence
ComK; Positive; -92:-63; 3643638..3643667; ATAAGGCCAAATCTCCGTTTTTAGAGCGGA
Londono-Vallejo JA, et al. (1993): DB RG Van Sinderen D, et al. (1995): GS RG OV Hamoen LW, et al. (1998): FT Liu J & Zuber P (1998): DB Ogura M, et al. (2002): AR RG DB
ComK; Positive; -63:-33; 3643608..3643638; AGATTTTTTTATATTCTTATTTTAATAGTTG
Londono-Vallejo JA, et al. (1993): DB RG Van Sinderen D, et al. (1995): GS RG OV Hamoen LW, et al. (1998): FT Liu J & Zuber P (1998): DB Ogura M, et al. (2002): AR RG DB
SigA; Promoter; -46:+19; 3643557..3643621; TATTTTAATAGTTGGACAGAAAATATTCATTCAGGCATACTGTTTCGAAAGGAGGCGTGCTATGT
Londono-Vallejo JA, et al. (1993): PE S1
SigD; Promoter; -40:+5; 3641089..3641133; AGAAGCTAAATGATTCTGTTTTTATGCCGATATAATCACTAGAAA
Gilman MZ, et al. (1981): S1 RO, in-vitro transcription Gilman MZ & Chamberlin ML (1982): S1 Mirel DB, et al. (1994): RO
Terminator sequence; Absolute position; Position from stop codon; Free energy [kcal/mol]
Downstream of
TTGATCAGAAGCTAAATGATTCTGTTTTTATGCCGATAT >>>>> <<<<<
comFC
AGTAAGCGGCTCTTAGGAGTTCGCTTTTTTTATAGTTCA >>>>>>> <<<<<<<<
flgL
